Organism: Homo sapiens

Regulation collected from pathway and interaction resources:
1. AR (Androgen receptor) regulates transcription of [this gene product] [HTRIdb; PMID 20610535]
2. FOXP3 (Forkhead box protein P3) regulates transcription of [this gene product] [HTRIdb; PMID 20554955]

Intercellular roles and location: intracellular

Target: CMSS1
Identifier: Q9BQ75
Protein name: Protein CMSS1